# NFXL1
Type: protein
Organism: Homo sapiens
Identifier: Q6ZNB6
Protein name: NF-X1-type zinc finger protein NFXL1

Curated causal relations that act on it:
1. Ub:E2 (complex: E2 conjugating enzyme, Ubiquitin) up-regulates the activity of NFXL1 by ubiquitination.
  Evidence (PMID 34199813; Homo sapiens): The ubiquitination process is mediated sequentially by three classes of enzymes consisting of a Ub-activating enzyme E1, a Ub-conjugating enzyme E2, and a Ub ligase E3. Ub is first activated by E1 in an adenosine 5′-triphosphate (ATP)-dependent manner t